Pathway figure: Schematic representation of KEGG Biosynthesis of amino acids pathway in the brains of pancreatic cancer-, lung cancer-, and sarcoma- bearing mice, as compared to controls
Paper: Growth of Malignant Non-CNS Tumors Alters Brain Metabolome. Anna Kovalchuk, et al. Front Genet. 2018;9:41. PMC5826252, F6

Caption: Schematic representation of KEGG Biosynthesis of amino acids pathway in the brains of pancreatic cancer-, lung cancer-, and sarcoma- bearing mice, as compared to controls. Red denotes upregulation as compared to controls; blue denotes downregulation to as compared to controls (see Table for numeric values).
